ANO5 (Homo sapiens): relations recorded in Comparative Toxicogenomics Database
This database curates links between chemicals and genes. Its gene-to-gene pairs are inferred by rule, often only because both genes are linked to the same chemical, so the cited papers may not show a direct effect.

ANO5 has its expression controlled by NOG [PMID 27188386].
ANO5 is affected by FR900359 [PMID 37730182]; N(alpha)-methyl-L-tryptophan [PMID 31054353]; aflatoxin B1 [PMID 22100608]; aristolochic acid A [PMID 33212167]; benzo[a]pyrene [PMID 27901495]; cisplatin [PMID 27392435]; dorsomorphin [PMID 27188386]; doxorubicin [PMID 29803840]; methylmercury chloride [PMID 28001369]; perfluorooctane-1-sulfonic acid [PMID 27153767]; phenylmercury acetate [PMID 26272509, 27188386]; rotenone [PMID 28374803, 29955902]; silicon dioxide [PMID 23806026]; trichostatin A [PMID 24935251, 26272509, 27188386]; valproic acid [PMID 19101580, 23179753, 24935251, 25979313, 27188386, 28001369 and 1 more]; vorinostat [PMID 27188386].